Aliskiren
KEGG drug group DG00352

Class
  Cardiovascular agent
  DG01925  Renin-angiotensin system inhibitor
  DG01923  Renin inhibitor
  DG03231  Antihypertensive
  DG01923  Renin inhibitor
  Metabolizing enzyme substrate
  DG01633  CYP3A/CYP3A4 substrate
  DG02913  CYP3A4 substrate
  Transporter substrate
  DG01665  ABCB1 substrate

Members
  D03208  Aliskiren (USAN/INN)
  D06412  Aliskiren fumarate (JAN/USAN)  <JP/US>

Comment
  ATC code: C09XA02
